The PI3K/Akt/mTOR pathway: Ligands binds to the receptor tyrosine kinases like EGFR, IGF1R, Her2, and Ras leads to conformational changes and activates PI3K
Non-invasive imaging of PI3K/Akt/mTOR signalling in cancer. Snehal M Gaikwad, et al. Am J Nucl Med Mol Imaging. 2012;2(4):418-431. PMC3484421, Figure 2

Schematic representation of the PI3K/Akt/mTOR pathway: Ligands binds to the receptor tyrosine kinases like EGFR, IGF1R, Her2, and Ras leads to conformational changes and activates PI3K. PI3K is a heterodimeric protein consisting of a regulatory subunit p85 and a catalytic subunit p110. PI3K initiates activation of Akt by phosphorylation which acts as a major source of activation to further downstream signalling moieties involved in various cellular processes such as (text in red) ribosomal protein synthesis and cell growth (mTOR, S6K1 and eIF4E), loss of apoptosis (through inhibition of BAD, FKHR and activation of NFkB), metabolism (activation of GSK3β), cell-cycle arrest and DNA repair mediated by p53.

Possible Homo sapiens genes, matched automatically to the figure's text: EGFR, IGF1R, PTEN, MDM2, RHEB, GSK3B, MTOR, BAD, EIF4E
